Paper: PMC3972073
Pathway figure: Proposed biosynthetic pathway to MM 4550 in S
